Organism: Lawsonia intracellularis (strain PHE/MN1-00)

Member: Queuine tRNA-ribosyltransferase, gene tgt (LI0928), UniProt Q1MPU5, EC 2.4.2.29
  7-aminomethyl-7-carbaguanine + guanosine(34) in tRNA = 7-aminomethyl-7-carbaguanosine(34) in tRNA + guanine [RHEA:24104]
  Cofactors: Zn(2+)
  Evidence for the pathway: by sequence model

Pathway: tRNA-queuosine biosynthesis (trna modification) in Lawsonia intracellularis (strain PHE/MN1-00).
